Kinetic measurements of one enzymatic reaction
Escherichia coli: long-chain-fatty-acid---CoA ligase (EC 6.2.1.3), fadD (P69451). Source: Isolation and characterization of the multiple charge isoforms of acyl-CoA synthetase from Escherichia coli (PMID 3907712).
  - forward direction; rate law Michaelis-Menten; pH 7.5, 37 °C; Km(Decanoate) 6.3e-06 ± 3.2e-06 M, concentration(ATP) 0.0025 M, concentration(Coenzyme A) 0.0005 M
  - forward direction; rate law Michaelis-Menten; pH 7.5, 37 °C; Km(Decanoate) 4e-06 ± 1.2e-06 M, concentration(Coenzyme A) 0.0005 M, concentration(ATP) 0.0025 M
  - forward direction; rate law Michaelis-Menten; pH 7.5, 37 °C; Km(Decanoate) 8.3e-06 ± 4.8e-06 M, concentration(ATP) 0.0025 M, concentration(Coenzyme A) 0.0005 M
Homo sapiens: butyrate---CoA ligase (EC 6.2.1.2). Source: Characterization of the CoA ligases of human liver mitochondria catalyzing the activation of short- and medium-chain fatty acids and xenobiotic carboxylic acids (PMID 10434065).
  - forward direction; tissue liver; pH 8, 30 °C; Km(Decanoate) 2e-05 ± 2e-06 M, Vmax/Km(Decanoate) 0.006667 l g^-1 s^-1, concentration(Coenzyme A) 0.00025 M, Vmax 1.333e-07 ± 5e-08 mol s^-1 g^-1, concentration(ATP) 0.003 M
Homo sapiens: butyrate---CoA ligase (EC 6.2.1.2), ACSM2B (Q68CK6). Source: Characterization of the CoA ligases of human liver mitochondria catalyzing the activation of short- and medium-chain fatty acids and xenobiotic carboxylic acids (PMID 10434065).
  - forward direction; tissue liver; pH 8, 30 °C; concentration(Coenzyme A) 0.00025 M, Km(Decanoate) 0.00011 ± 2e-05 M, Vmax/Km(Decanoate) 0.002333 l g^-1 s^-1, Vmax 2.5e-07 ± 6.667e-08 mol s^-1 g^-1, concentration(ATP) 0.003 M

Reaction: ATP + Coenzyme A + Decanoate <-> Diphosphate + AMP + Decanoyl-CoA (SABIO-RK)